NigE, SAM-dependent methyltransferase (MITE MITE0000449; uniprot UPI00006C98DF, genpept ABC84455.1)

Organism: Streptomyces violaceusniger
Cluster: nigericin (MIBiG BGC0000114)
Cofactors: SAM

Reaction 1: methylation. NigE, encoding a S-adenosylmethionine (SAM)-dependent O-methyltransferase, catalyzes O-methylation of the C-11 hydroxy group in the Nigericin biosynthesis
  CC1CC(C)C(C)(O)OC1C1CC(C)C(C2(C)CCC(C3(C)CC(C)C4(OC(CC5CCC(C)C(C(C)C(=O)O)O5)CC(O)C4C)O3)O2)O1 => COC1CC(CC2CCC(C)C(C(C)C(=O)O)O2)OC2(OC(C)(C3CCC(C)(C4OC(C5OC(C)(O)C(C)CC5C)CC4C)O3)CC2C)C1C (Methylation of the -OH group at the 11th carbon by NigE Nigericin) [intermediate]
  reaction SMARTS: [#6:2](-[#6:3])(-[#6:4](-[#8:5])=[#8:6])-[#6:7]1-[#8:9]-[#6:10](-[#6:11]-[#6:12]2-[#6:13]-[#6:14](-[#8:15])-[#6:16](-[#6:17])-[#6:18]3(-[#8:19]-[#6:20](-[#6:21])(-[#6:25]4-[#6:27]-[#6:28]-[#6:29](-[#6:30])(-[#6:32]5-[#8:34]-[#6:35](-[#6:40]6-[#8:42]-[#6:43](-[#8:44])(-[#6:45])-[#6:46](-[#6:47])-[#6:48]-[#6:49]-6-[#6:50])-[#6:37]-[#6:38]-5-[#6:39])-[#8:31]-4)-[#6:22]-[#6:23]-3-[#6:24])-[#8:51]-2)-[#6:52]-[#6:53]-[#6:54]-1-[#6:55]>>[#6:2](-[#6:3])(-[#6:4](-[#8:5])=[#8:6])-[#6:7]1-[#8:9]-[#6:10](-[#6:11]-[#6:12]2-[#6:13]-[#6:14](-[#8:15]-[#6])-[#6:16](-[#6:17])-[#6:18]3(-[#8:19]-[#6:20](-[#6:21])(-[#6:25]4-[#6:27]-[#6:28]-[#6:29](-[#6:30])(-[#6:32]5-[#8:34]-[#6:35](-[#6:40]6-[#8:42]-[#6:43](-[#8:44])(-[#6:45])-[#6:46](-[#6:47])-[#6:48]-[#6:49]-6-[#6:50])-[#6:37]-[#6:38]-5-[#6:39])-[#8:31]-4)-[#6:22]-[#6:23]-3-[#6:24])-[#8:51]-2)-[#6:52]-[#6:53]-[#6:54]-1-[#6:55]
  evidence: Inference from genomic data and chemical structure; doi:10.1016/j.chembiol.2007.05.011, doi:10.1016/j.nbt.2025.02.002

References: doi:10.1016/j.chembiol.2007.05.011